Curated chemical-gene interactions, Comparative Toxicogenomics Database
Organism: Xenopus laevis

Interactions in context:
- the compound binds to and results in increased activity of ESR1.L protein (PMID 33049310)
- the compound binds to and results in increased activity of ESR2.L protein (PMID 33049310)

Compound: Hexestrol (MeSH D006589)
